Regulator: ZBTB34 (zinc finger and BTB domain containing 34)
Species: Homo sapiens
Database: CollecTRI2
Regulator class: DNA-binding transcription factor
Content: signed links from curated resources and from text mining of abstracts (ExTRI2); counts in brackets are statements of an increase or a decrease

Repressed targets (1):
- POT1 (protection of telomeres 1): ExTRI2; PMID 36098743

Targets with no sign in the literature, given a positive sign by the database's default rules (3):
- AUH (AU RNA binding methylglutaconyl-CoA hydratase): ExTRI2; PMID 37650557
- POLR1B (RNA polymerase I subunit B): ExTRI2; PMID 37650557
- ZBTB10 (zinc finger and BTB domain containing 10): ExTRI2; PMID 37650557
